Caption: Metformin activities on the mTOR pathway. Metformin activating AMPK assists in translocating GLUT-1 to the cell surface and increases TSC1/2 activation. Metformin also activates AKT, resulting in GLUT-4 translocation to cell membrane and reduction in gluconeogenesis mediated by FOX01
Paper: A Perspective on
the Role of Metformin in Treating
Myalgic Encephalomyelitis/Chronic Fatigue Syndrome (ME/CFS) and Long
COVID. David Fineberg, et al. ACS Pharmacol Transl Sci. 2025 Sep 11;8(10). PMC12581109, F2
Pathway figure: Metformin activities on the mTOR pathway
